MNXR133645: trans-1,2-dihydrobenzene-1,2-diol dehydrogenase

Reaction: Unknown + NADP(+) = hexane-2,3-dione + NADPH
Not balanced or not checked.
Compounds:
- Unknown (MNXM1104963; sabiorkM:7)
- NADP(+) (MNXM5; chebi:58349), C21H25N7O17P3, charge -3, SMILES NC(=O)C1=CC=C[N+]([C@@H]2O[C@H](COP(=O)([O-])OP(=O)([O-])OC[C@H]3O[C@@H](N4C=NC5=C4N=CN=C5N)[C@H](OP(=O)([O-])[O-])[C@@H]3O)[C@@H](O)[C@H]2O)=C1
- hexane-2,3-dione (MNXM34473; chebi:87583), C6H10O2, charge 0, SMILES CCCC(=O)C(C)=O
- NADPH (MNXM738702; chebi:57783), C21H26N7O17P3, charge -4, SMILES NC(=O)C1=CN([C@@H]2O[C@H](COP(=O)([O-])OP(=O)([O-])OC[C@H]3O[C@@H](N4C=NC5=C4N=CN=C5N)[C@H](OP(=O)([O-])[O-])[C@@H]3O)[C@@H](O)[C@H]2O)C=CC1
EC numbers: 1.3.1.20 (trans-1,2-dihydrobenzene-1,2-diol dehydrogenase)

The same reaction in each source database:
- SABIO-RK 8041: H+ + NADPH + 2,3-Hexanedione = Unknown + NADP+
